Pathway figure: The VACV- and CPXV-stimulated PI3K/Akt pathway of biological relevance in spontaneously immortalized A31 and MEF cells
Paper: Activation of the PI3K/Akt Pathway Early during Vaccinia and Cowpox Virus Infections Is Required for both Host Survival and Viral Replication . Jamária A. P. Soares, et al. J Virol. 2009 Jul;83(13):6883-6899. PMC2698574, F9
Candidate Homo sapiens genes, from OCR of the figure and alias matching: PDK1, BAD, EIF4E

Caption: Schematic representation of the VACV- and CPXV-stimulated PI3K/Akt pathway of biological relevance in spontaneously immortalized A31 and MEF cells. Upon attachment and/or penetration, VACV and CPXV activate Akt(S473-P) and Akt(T308-P) via mTORC2 and PI3K/PDK1, respectively. Thus, Akt is fully activated and transduces signals associated with diverse biological activities to attend viral demands, such as cytoskeleton alterations, survival, translation release, and microtubule stabilization, which appear to benefit virus penetration, morphogenesis, and release, thereby increasing viral replication. Boxes highlight the biological consequences after pharmacological (LY294002, rapamycin, and Akt-X) and/or dominant-negative (DN-Akt) blockade of the pathways. Viral stimulation of both the PI3K/Akt pathway early during the infective cycle and the viral antiapoptotic genes is required to impede the demise of the cells, which is followed by an increase in virus titers. In contrast, upon the blockade of the pathway, the viral antiapoptotic genes alone are not sufficient to prevent the host cells from undergoing apoptosis, which is accompanied by a decline in virus yield.
